# 5-Aminopentanal <=> Piperideine
KEGG reaction R06741

[Equation]
5-Aminopentanal <=> Piperideine

[Compounds]
Piperideine (C06181, C5H9N)
5-Aminopentanal (C12455, C5H11NO)

[Substrate-product pairs]
Piperideine / 5-Aminopentanal (RC01629)

[Pathways]
Tropane, piperidine and pyridine alkaloid biosynthesis (map00960)
Metabolic pathways (map01100)
Biosynthesis of secondary metabolites (map01110)

[Comment]
enzyme not yet characterized

[Cross-references]
RHEA: 61631
